Operon: ybhM
Species: Escherichia coli K-12 MG1655
Database: RegulonDB 14.5
Location: 820793-821506, forward strand
Promoter sequences: the transcription start is the capital letter

Genes in order:
1. ybhM (b0787): Bax1-I family protein YbhM

Transcription units:
- ybhM; activated by Nac. Weak evidence.
